Reaction: 3-Formylcatechol + O2 <-> 2-Hydroxy-6,7-dioxohepta-2,4-dienoate (SABIO-RK)

Pseudomonas stutzeri: catechol 2,3-dioxygenase (EC 1.13.11.2), cdo (Q8KLV4). Source: The role of the conserved residues His-246, His-199, and Tyr-255 in the catalysis of catechol 2,3-dioxygenase from Pseudomonas stutzeri OX1 (PMID 15347689).
  3-Formylcatechol + O2 => 2-Hydroxy-6,7-dioxohepta-2,4-dienoate; recombinant; pH 7.5, 25 °C; kcat/Km(3-Formylcatechol) 1.5e+06 M^-1 s^-1, Km(3-Formylcatechol) 3.2e-05 ± 2e-06 M, kcat 47 ± 2 s^-1
  3-Formylcatechol + O2 => 2-Hydroxy-6,7-dioxohepta-2,4-dienoate